Organism: Burkholderia pseudomallei (strain K96243)

Regulator: HTH-type transcriptional regulator BetI, gene betI (BPSS1353), UniProt Q63KK9
  Function: Repressor involved in the biosynthesis of the osmoprotectant glycine betaine. It represses transcription of the choline transporter BetT and the genes of BetAB involved in the synthesis of glycine betaine (By similarity).

Sub-pathway: betaine aldehyde from choline (cytochrome c reductase route)
Step 1 of 1: Oxygen-dependent choline dehydrogenase, gene betA (BPSS1355), UniProt Q63KK7, EC 1.1.99.1, 1.2.1.8
  choline + A = betaine aldehyde + AH2 [RHEA:17433]
  betaine aldehyde + NAD(+) + H2O = glycine betaine + NADH + 2 H(+) [RHEA:15305]
  Cofactors: FAD
  Evidence for the pathway: by sequence model

Sub-pathway: betaine from betaine aldehyde
Step 1 of 1: Betaine aldehyde dehydrogenase, gene betB (BPSS1354), UniProt Q63KK8, EC 1.2.1.8
  betaine aldehyde + NAD(+) + H2O => glycine betaine + NADH + 2 H(+) [RHEA:15305]
  Cofactors: K(+)
  Evidence for the pathway: by sequence model

Pathway: betaine biosynthesis via choline pathway (amine and polyamine biosynthesis) in Burkholderia pseudomallei (strain K96243).
